ModelSEED model template for Gram-negative bacteria, version 7. Each reaction is followed by the functional roles that bring it into a model.

NAD + 2 L-Ascorbate <=> NADH + 3 H+ + 2 Ascorbate radical (rxn00071; conditional)
O2 + 2 L-Ascorbate => 2 H2O + 2 Dehydroascorbate (rxn00028; conditional)
2 GSH + Dehydroascorbate <=> L-Ascorbate + Oxidized glutathione (rxn00821; conditional)
H2O2 + L-Ascorbate <=> 2 H2O + Dehydroascorbate (rxn00444; conditional)
H2O + Dehydroascorbate <=> 2,3-Dioxo-L-gulonate (rxn03275; conditional)
GDP-mannose <=> GDP-L-galactose (rxn00643; conditional)
Phosphate + H+ + GDP-L-galactose <=> GDP + L-Galactose 1-phosphate (rxn07493; conditional)
H2O + L-Galactose 1-phosphate => Phosphate + H+ + L-Galactose (rxn07489; conditional)
NAD + L-Galactose <=> NADH + H+ + L-Galactono-1,4-lactone (rxn07490; conditional)
2 Cytochrome c3+ + L-Galactono-1,4-lactone <=> L-Ascorbate + 3 H+ + 2 Cytochrome c2+ (rxn00443; conditional)
H2O + O2 + L-Ascorbate => 2 H+ + Oxalate + Threonate (rxn00448; conditional)
NAD + Threonate <=> NADH + H+ + 3-Dehydro-L-threonate (rxn02651; conditional)
O2 + L-Inositol => H2O + H+ + Glucuronate (rxn00880; conditional)
  requires: Inositol oxygenase (EC 1.13.99.1)
NAD + L-Arabinose <=> NADH + H+ + L-Arabinono-1,4-lactone (rxn01289; conditional)
  requires: L-arabinose 1-dehydrogenase (EC 1.1.1.46)
H2O + L-Arabinono-1,4-lactone => H+ + L-Arabinonate (rxn01830; conditional)
  requires: L-arabinolactonase (EC 3.1.1.15)
L-Arabinonate => H2O + 2-Dehydro-3-deoxy-D-pentonate (rxn01828; conditional)
  requires: L-arabonate dehydratase (EC 4.2.1.25)
2-Dehydro-3-deoxy-D-pentonate <=> Pyruvate + Glycolaldehyde (rxn01307; conditional)
Pyruvate + Tartronate semialdehyde <=> 2-Dehydro-3-deoxy-D-glucarate (rxn02346; conditional)
  requires: 2-dehydro-3-deoxyglucarate aldolase (EC 4.1.2.20)
2-Dehydro-3-deoxy-D-pentonate => H2O + 2,5-Dioxopentanoate (rxn01633; conditional)
  requires: L-2-keto-3-deoxyarabonate dehydratase (EC 4.2.1.43)
H2O + L-Gulonolactone <=> H+ + Gulonate (rxn02100; conditional)
NADP + L-Gulonolactone <=> NADPH + H+ + Glucurone (rxn02278; conditional)
H2O + Glucurone <=> H+ + Glucuronate (rxn01081; conditional)
O2 + L-Gulonolactone => H2O2 + L-xylo-Hexulonolactone (rxn02279; conditional)
  requires: L-gulono-1,4-lactone oxidase (EC 1.1.3.8)
L-Ascorbate + H+ <=> L-xylo-Hexulonolactone (rxn00449; conditional)
  requires: L-gulono-1,4-lactone oxidase (EC 1.1.3.8)
2 H+ + 2 Ascorbate radical <=> L-Ascorbate + Dehydroascorbate (rxn02280; conditional)
L-Ascorbate + Protein N-pros-phosphohistidine <=> Protein histidine + L-Ascorbate 6-phosphate (rxn07486; conditional)
H2O + L-Ascorbate 6-phosphate => 3-keto-L-gulonate-6-phosphate (rxn07492; conditional)
  requires: Probable L-ascorbate-6-phosphate lactonase UlaG (EC 3.1.1.-) (L-ascorbate utilization protein G) OR L-ascorbate-6-phosphate lactonase UlaG
D-Mucic acid => H2O + 5-Dehydro-4-deoxy-D-glucarate (rxn03887; conditional)
  requires: D-galactarate dehydratase (EC 4.2.1.42)
H+ + 5-Dehydro-4-deoxy-D-glucarate => H2O + CO2 + 2,5-Dioxopentanoate (rxn01634; conditional)
  requires: 5-dehydro-4-deoxyglucarate dehydratase (EC 4.2.1.41)
GDP-mannose <=> GDP-L-gulose (rxn07487; conditional)
GDP-L-gulose <=> GDP-L-galactose (rxn07488; conditional)
H2O + UDPglucuronate <=> UDP + Glucuronate (rxn14144; conditional)
O2 + L-Galactono-1,4-lactone => H2O2 + L-Ascorbate + H+ (rxn00445; conditional)
L-Ascorbate + 2 Cytochrome c3+ <=> 2 H+ + 2 Cytochrome c2+ + Dehydroascorbate (rxn07494; conditional)
D-Glucarate => H2O + 5-Dehydro-4-deoxy-D-glucarate (rxn01989; conditional)
  requires: Glucarate dehydratase (EC 4.2.1.40) OR myo-inosose-2 dehydratase (EC 4.2.1.44)
5-Dehydro-4-deoxy-D-glucarate <=> Pyruvate + Tartronate semialdehyde (rxn01990; conditional)
  requires: 2-dehydro-3-deoxyglucarate aldolase (EC 4.1.2.20)
2 H2O + NAD + Glucurone => NADH + 3 H+ + D-Glucarate (rxn02122; conditional)
  requires: D-Glucuronolactone:NAD+ oxidoreductase (EC 1.2.1.3)
D-Glucarate => H2O + 2-Dehydro-3-deoxy-D-glucarate (rxn07845; conditional)
  requires: Glucarate dehydratase (EC 4.2.1.40)
H2O + L-Galactono-1,4-lactone <=> H+ + L-Galactonate (rxn07495; gapfilling)

These steps belong to the pathway Ascorbate and aldarate metabolism.